# Deleted entry
EC 1.1.1.33
Class: Oxidoreductases > Acting on the CH-OH group of donors > With NAD+ or NADP+ as acceptor

[Comment]
* Deleted entry: mevaldate reductase (NADPH), now included with EC 1.1.1.2, alcohol dehydrogenase (NADP+).

[History]
* EC 1.1.1.33 created 1961, deleted 2022
